MNXR159273: 2-lysophosphatidylcholine O-acyl transferase (18:2(9Z,12Z)/20:3(8Z,11Z,14Z))

Reaction: 1-18:2(9Z,12Z)-2-lysophosphatidylcholine (MNXM1091653) + (8Z,11Z,14Z)-eicosatrienoyl-CoA (MNXM1104037) = Phosphatidylcholine(18:2(9Z,12Z)/20:3(8Z,11Z,14Z)) (MNXM1093787) + CoA (MNXM727276)
Not balanced or not checked.

The same reaction in each source database:
- BiGG LPCAT_LNA_DGLA_sn2_c (2-lysophosphatidylcholine O-acyl transferase (18:2(9Z,12Z)/20:3(8Z,11Z,14Z))): Coenzyme A + Phosphatidylcholine(18:2(9Z,12Z)/20:3(8Z,11Z,14Z)) = Dihomo-gamma-linolenyl coenzyme A + 1-18:2(9Z,12Z)-2-lysophosphatidylcholine
